Relations of Homo sapiens BRICD5 in Comparative Toxicogenomics Database, through Pathway Commons

BRICD5 is affected by N(alpha)-methyl-L-tryptophan [PMID 31054353]; acrylamide [PMID 32763439]; aristolochic acid A [PMID 33212167]; atrazine [PMID 22378314]; benzo[a]pyrene [PMID 27901495]; clothianidin [PMID 29044138]; perfluorooctanoic acid [PMID 36326898]; sunitinib [PMID 31533062]; testosterone [PMID 33359661]; valproic acid [PMID 29154799].